Complex: bZIP transcription factor complex, BACH1-BATF
Organism: Homo sapiens
Complex Portal accession: CPX-7012
Also called: BATF-BACH1 transcription factor complex
Assembly: Heterodimer

Transcription factor complex which binds to a specific DNA consensus sequence to regulate transcription. The DNA recognition sequence depends on the composition of the bZIP dimer with the complex either binding to the preferred region of one of the partners or to a novel bZIP cognate site.

Properties: Dimerization is mediated by the basic leucine-zipper (bZIP) 60-80 amino acid domain, consisting of a highly conserved DNA binding basic region and a more diversified leucine zipper dimerization region. The latter domain adopts an alpha helical structure where leucine, or leucine-like, side chains line up on the same side of the helix and interact with the alpha helix of the leucine zipper of the other family member to enable dimer formation. DNA binding specificity appears to be linked to low-affinity binding sites which guide transcription factors to their cognate target sites.

Gene Ontology: regulation of transcription by RNA polymerase II (GO:0006357); nucleus (GO:0005634); RNA polymerase II transcription regulatory region sequence-specific DNA binding (GO:0000977); DNA-binding transcription factor activity, RNA polymerase II-specific (GO:0000981); RNA polymerase II transcription regulator complex (GO:0090575)

Components:
BACH1 (Transcription regulator protein BACH1, UniProt O14867), 1 copy
BATF (Basic leucine zipper transcriptional factor ATF-like, UniProt Q16520), 1 copy

Evidence: physical interaction evidence used in manual assertion (ECO:0000353); intact:EBI-10890559
References: PMID 20102225, PMID 28186491, PMID 23661758